Pathway figure: eIF2B and the VLCFA functional pathways
Paper: The Yeast Eukaryotic Translation Initiation Factor 2B Translation Initiation Complex Interacts with the Fatty Acid Synthesis Enzyme YBR159W and Endoplasmic Reticulum Membranes. Christopher M. Browne, et al. Mol Cell Biol. 2013 Mar;33(5):1041-1056. PMC3623073, F1

Caption: eIF2B and the VLCFA functional pathways. (A) Diagram showing the GEF pathway of eIF2B that is required for recharging eIF2 with GTP to begin a new round of translation initiation. (B) Diagram showing the cyclical VLCFA elongase pathway and the genes required for the catalytic steps. Also depicted is the pathway utilizing VLCFAs by the ceramide synthase complex LAC1/LAG1 and LIP1 to make ceramide. Ceramide is later modified to generate various sphingolipids.
